Myh9: innate immunity interactions
Curated in InnateDB. Organism: Mus musculus.

- Complex of 6 interactors (physical association). tandem affinity purification, fibroblast, embryonic fibroblast cell line, PMID 17623278
- Eed interacts with Myh9 (physical association). coimmunoprecipitation, stem cell, embryo, PMID 24457600; affinity chromatography technology, PMID 24457600